Organism: Homo sapiens
Category: Metabolic

Proteins
Solute carrier organic anion transporter family member 1B1 (SLCO1B1, Q9Y6L6)

Compounds and other labels in the diagram
Liver; Neostigmine

Summary
Neostigmine is a drug that is not metabolized by the human body as determined by current research and biotransformer analysis. Neostigmine passes through the liver and is then excreted from the body mainly through the kidney.

References
PMID 29126136, PMID 10358072, PMID 10601278, PMID 10644574

Pathway: Neostigmine Drug Metabolism (SMP0130728, PW132396)